# Menin-associated histone methyltransferase complex

Organism: Homo sapiens
Source: CORUM
Purification: anti bait coimmunoprecipitation; cosedimentation through density gradient
Reference: PMID 14992727

The menin-associated complex methylates histone H3 on lysine 4, suggesting menin activates the transcription of differentiation-regulating genes by covalent histone modification, and that this activity is related to tumor suppression by MEN1.

Subunits (7):
- MEN1 (menin 1): Menin
- POLR2B (RNA polymerase II subunit B): DNA-directed RNA polymerase II subunit RPB2
- RBBP5 (RB binding protein 5, histone lysine methyltransferase complex subunit): Retinoblastoma-binding protein 5
- ASH2L (ASH2 like, histone lysine methyltransferase complex subunit): Set1/Ash2 histone methyltransferase complex subunit ASH2
- WDR5 (WD repeat domain 5): WD repeat-containing protein 5
- KMT2B (lysine methyltransferase 2B): Histone-lysine N-methyltransferase 2B
- DPY30 (dpy-30 histone methyltransferase complex regulatory subunit): Protein dpy-30 homolog

Synonyms: menin HMTase complex
Functions: nucleus; DNA topological change; protein methylation; regulation of gene expression; cell differentiation; positive regulation of DNA-templated transcription; chromosome organization; genomic imprinting
Disease: MEN1 gene is mutated in familial multiple endocrine neoplasia type 1.
